A compound

[Properties]
Formula: C19H15NO5
Exact mass: 337.0950
Mol weight: 337.32

Name of this compound: Atheroline
KEGG compound C09343

[Cross-references]
CAS: 5140-35-2
PubChem: 11534
KNApSAcK: C00001812
NIKKAJI: J13.238A
